4-(5-benzo(1,3)dioxol-5-yl-4-pyridin-2-yl-1H-imidazol-2-yl)benzamide (part 60 of 119)
Homo sapiens, Comparative Toxicogenomics Database, MeSH C459179

- [NOG protein co-treated with trichostatin A co-treated with dorsomorphin co-treated with 4-(5-benzo(1,3)dioxol-5-yl-4-pyridin-2-yl-1H-imidazol-2-yl)benzamide] results in increased expression of LINC00673 mRNA (PMID 27188386)
- [NOG protein co-treated with belinostat co-treated with dorsomorphin co-treated with 4-(5-benzo(1,3)dioxol-5-yl-4-pyridin-2-yl-1H-imidazol-2-yl)benzamide] results in increased expression of LINC00698 mRNA (PMID 27188386)
- [NOG protein co-treated with entinostat co-treated with dorsomorphin co-treated with 4-(5-benzo(1,3)dioxol-5-yl-4-pyridin-2-yl-1H-imidazol-2-yl)benzamide] results in increased expression of LINC00698 mRNA (PMID 27188386)
- [NOG protein co-treated with Panobinostat co-treated with dorsomorphin co-treated with 4-(5-benzo(1,3)dioxol-5-yl-4-pyridin-2-yl-1H-imidazol-2-yl)benzamide] results in increased expression of LINC00698 mRNA (PMID 27188386)
- [NOG protein co-treated with Phenylmercuric Acetate co-treated with dorsomorphin co-treated with 4-(5-benzo(1,3)dioxol-5-yl-4-pyridin-2-yl-1H-imidazol-2-yl)benzamide] results in decreased expression of LINC00847 mRNA (PMID 27188386)
- [NOG protein co-treated with trichostatin A co-treated with dorsomorphin co-treated with 4-(5-benzo(1,3)dioxol-5-yl-4-pyridin-2-yl-1H-imidazol-2-yl)benzamide] results in decreased expression of LINC00847 mRNA (PMID 27188386)
- [NOG protein co-treated with Valproic Acid co-treated with dorsomorphin co-treated with 4-(5-benzo(1,3)dioxol-5-yl-4-pyridin-2-yl-1H-imidazol-2-yl)benzamide] results in decreased expression of LINC00847 mRNA (PMID 27188386)
- [NOG protein co-treated with Valproic Acid co-treated with dorsomorphin co-treated with 4-(5-benzo(1,3)dioxol-5-yl-4-pyridin-2-yl-1H-imidazol-2-yl)benzamide] results in increased expression of LINC00900 mRNA (PMID 27188386)
- [NOG protein co-treated with Phenylmercuric Acetate co-treated with dorsomorphin co-treated with 4-(5-benzo(1,3)dioxol-5-yl-4-pyridin-2-yl-1H-imidazol-2-yl)benzamide] results in decreased expression of LINC00926 mRNA (PMID 27188386)
- [NOG protein co-treated with Valproic Acid co-treated with dorsomorphin co-treated with 4-(5-benzo(1,3)dioxol-5-yl-4-pyridin-2-yl-1H-imidazol-2-yl)benzamide] results in increased expression of LINC00942 mRNA (PMID 27188386)
- [NOG protein co-treated with p-Chloromercuribenzoic Acid co-treated with dorsomorphin co-treated with 4-(5-benzo(1,3)dioxol-5-yl-4-pyridin-2-yl-1H-imidazol-2-yl)benzamide] results in decreased expression of LINC00960 mRNA (PMID 27188386)
- [NOG protein co-treated with entinostat co-treated with dorsomorphin co-treated with 4-(5-benzo(1,3)dioxol-5-yl-4-pyridin-2-yl-1H-imidazol-2-yl)benzamide] results in increased expression of LINC00992 mRNA (PMID 27188386)
- [NOG protein co-treated with Valproic Acid co-treated with dorsomorphin co-treated with 4-(5-benzo(1,3)dioxol-5-yl-4-pyridin-2-yl-1H-imidazol-2-yl)benzamide] results in increased expression of LINC00992 mRNA (PMID 27188386)
- [NOG protein co-treated with Valproic Acid co-treated with dorsomorphin co-treated with 4-(5-benzo(1,3)dioxol-5-yl-4-pyridin-2-yl-1H-imidazol-2-yl)benzamide] results in decreased expression of LINC00997 mRNA (PMID 27188386)
- [NOG protein co-treated with belinostat co-treated with dorsomorphin co-treated with 4-(5-benzo(1,3)dioxol-5-yl-4-pyridin-2-yl-1H-imidazol-2-yl)benzamide] results in increased expression of LINC01003 mRNA (PMID 27188386)
- [NOG protein co-treated with Panobinostat co-treated with dorsomorphin co-treated with 4-(5-benzo(1,3)dioxol-5-yl-4-pyridin-2-yl-1H-imidazol-2-yl)benzamide] results in increased expression of LINC01003 mRNA (PMID 27188386)
- [NOG protein co-treated with Phenylmercuric Acetate co-treated with dorsomorphin co-treated with 4-(5-benzo(1,3)dioxol-5-yl-4-pyridin-2-yl-1H-imidazol-2-yl)benzamide] results in increased expression of LINC01003 mRNA (PMID 27188386)
- [NOG protein co-treated with trichostatin A co-treated with dorsomorphin co-treated with 4-(5-benzo(1,3)dioxol-5-yl-4-pyridin-2-yl-1H-imidazol-2-yl)benzamide] results in increased expression of LINC01003 mRNA (PMID 27188386)
- [NOG protein co-treated with Valproic Acid co-treated with dorsomorphin co-treated with 4-(5-benzo(1,3)dioxol-5-yl-4-pyridin-2-yl-1H-imidazol-2-yl)benzamide] results in increased expression of LINC01003 mRNA (PMID 27188386)
- [NOG protein co-treated with mercuric bromide co-treated with dorsomorphin co-treated with 4-(5-benzo(1,3)dioxol-5-yl-4-pyridin-2-yl-1H-imidazol-2-yl)benzamide] results in increased expression of LINC01088 mRNA (PMID 27188386)
- [NOG protein co-treated with Phenylmercuric Acetate co-treated with dorsomorphin co-treated with 4-(5-benzo(1,3)dioxol-5-yl-4-pyridin-2-yl-1H-imidazol-2-yl)benzamide] results in increased expression of LINC01088 mRNA (PMID 27188386)
- [NOG protein co-treated with Valproic Acid co-treated with dorsomorphin co-treated with 4-(5-benzo(1,3)dioxol-5-yl-4-pyridin-2-yl-1H-imidazol-2-yl)benzamide] results in increased expression of LINC01088 mRNA (PMID 27188386)
- [NOG protein co-treated with Valproic Acid co-treated with dorsomorphin co-treated with 4-(5-benzo(1,3)dioxol-5-yl-4-pyridin-2-yl-1H-imidazol-2-yl)benzamide] results in decreased expression of LINC01089 mRNA (PMID 27188386)
- [NOG protein co-treated with mercuric bromide co-treated with dorsomorphin co-treated with 4-(5-benzo(1,3)dioxol-5-yl-4-pyridin-2-yl-1H-imidazol-2-yl)benzamide] results in increased expression of LINC01128 mRNA (PMID 27188386)
- [NOG protein co-treated with Phenylmercuric Acetate co-treated with dorsomorphin co-treated with 4-(5-benzo(1,3)dioxol-5-yl-4-pyridin-2-yl-1H-imidazol-2-yl)benzamide] results in increased expression of LINC01128 mRNA (PMID 27188386)
- [NOG protein co-treated with trichostatin A co-treated with dorsomorphin co-treated with 4-(5-benzo(1,3)dioxol-5-yl-4-pyridin-2-yl-1H-imidazol-2-yl)benzamide] results in increased expression of LINC01128 mRNA (PMID 27188386)
- [NOG protein co-treated with Valproic Acid co-treated with dorsomorphin co-treated with 4-(5-benzo(1,3)dioxol-5-yl-4-pyridin-2-yl-1H-imidazol-2-yl)benzamide] results in increased expression of LINC01128 mRNA (PMID 27188386)
- [NOG protein co-treated with Vorinostat co-treated with dorsomorphin co-treated with 4-(5-benzo(1,3)dioxol-5-yl-4-pyridin-2-yl-1H-imidazol-2-yl)benzamide] results in increased expression of LINC01128 mRNA (PMID 27188386)
- [NOG protein co-treated with mercuric bromide co-treated with dorsomorphin co-treated with 4-(5-benzo(1,3)dioxol-5-yl-4-pyridin-2-yl-1H-imidazol-2-yl)benzamide] results in decreased expression of LINC01138 mRNA (PMID 27188386)
- [NOG protein co-treated with p-Chloromercuribenzoic Acid co-treated with dorsomorphin co-treated with 4-(5-benzo(1,3)dioxol-5-yl-4-pyridin-2-yl-1H-imidazol-2-yl)benzamide] results in decreased expression of LINC01138 mRNA (PMID 27188386)
- [NOG protein co-treated with Valproic Acid co-treated with dorsomorphin co-treated with 4-(5-benzo(1,3)dioxol-5-yl-4-pyridin-2-yl-1H-imidazol-2-yl)benzamide] results in decreased expression of LINC01138 mRNA (PMID 27188386)
- [NOG protein co-treated with Phenylmercuric Acetate co-treated with dorsomorphin co-treated with 4-(5-benzo(1,3)dioxol-5-yl-4-pyridin-2-yl-1H-imidazol-2-yl)benzamide] results in increased expression of LINC01139 mRNA (PMID 27188386)
- [NOG protein co-treated with Valproic Acid co-treated with dorsomorphin co-treated with 4-(5-benzo(1,3)dioxol-5-yl-4-pyridin-2-yl-1H-imidazol-2-yl)benzamide] results in increased expression of LINC01139 mRNA (PMID 27188386)
- [NOG protein co-treated with Vorinostat co-treated with dorsomorphin co-treated with 4-(5-benzo(1,3)dioxol-5-yl-4-pyridin-2-yl-1H-imidazol-2-yl)benzamide] results in increased expression of LINC01139 mRNA (PMID 27188386)
- [NOG protein co-treated with Phenylmercuric Acetate co-treated with dorsomorphin co-treated with 4-(5-benzo(1,3)dioxol-5-yl-4-pyridin-2-yl-1H-imidazol-2-yl)benzamide] results in increased expression of LINC01208 mRNA (PMID 27188386)
- [NOG protein co-treated with Valproic Acid co-treated with dorsomorphin co-treated with 4-(5-benzo(1,3)dioxol-5-yl-4-pyridin-2-yl-1H-imidazol-2-yl)benzamide] results in increased expression of LINC01208 mRNA (PMID 27188386)
- [NOG protein co-treated with p-Chloromercuribenzoic Acid co-treated with dorsomorphin co-treated with 4-(5-benzo(1,3)dioxol-5-yl-4-pyridin-2-yl-1H-imidazol-2-yl)benzamide] results in increased expression of LINC01234 mRNA (PMID 27188386)
- [NOG protein co-treated with Phenylmercuric Acetate co-treated with dorsomorphin co-treated with 4-(5-benzo(1,3)dioxol-5-yl-4-pyridin-2-yl-1H-imidazol-2-yl)benzamide] results in decreased expression of LINC01234 mRNA (PMID 27188386)
- [NOG protein co-treated with entinostat co-treated with dorsomorphin co-treated with 4-(5-benzo(1,3)dioxol-5-yl-4-pyridin-2-yl-1H-imidazol-2-yl)benzamide] results in increased expression of LINC01503 mRNA (PMID 27188386)
- [NOG protein co-treated with Valproic Acid co-treated with dorsomorphin co-treated with 4-(5-benzo(1,3)dioxol-5-yl-4-pyridin-2-yl-1H-imidazol-2-yl)benzamide] results in increased expression of LINC01549 mRNA (PMID 27188386)
- [NOG protein co-treated with Phenylmercuric Acetate co-treated with dorsomorphin co-treated with 4-(5-benzo(1,3)dioxol-5-yl-4-pyridin-2-yl-1H-imidazol-2-yl)benzamide] results in decreased expression of LINC01560 mRNA (PMID 27188386)
- [NOG protein co-treated with Phenylmercuric Acetate co-treated with dorsomorphin co-treated with 4-(5-benzo(1,3)dioxol-5-yl-4-pyridin-2-yl-1H-imidazol-2-yl)benzamide] results in increased expression of LINC01963 mRNA (PMID 27188386)
- [NOG protein co-treated with Valproic Acid co-treated with dorsomorphin co-treated with 4-(5-benzo(1,3)dioxol-5-yl-4-pyridin-2-yl-1H-imidazol-2-yl)benzamide] results in increased expression of LINC01963 mRNA (PMID 27188386)
- [NOG protein co-treated with Phenylmercuric Acetate co-treated with dorsomorphin co-treated with 4-(5-benzo(1,3)dioxol-5-yl-4-pyridin-2-yl-1H-imidazol-2-yl)benzamide] results in decreased expression of LINC02210 mRNA (PMID 27188386)
- [NOG protein co-treated with trichostatin A co-treated with dorsomorphin co-treated with 4-(5-benzo(1,3)dioxol-5-yl-4-pyridin-2-yl-1H-imidazol-2-yl)benzamide] results in decreased expression of LINC02210 mRNA (PMID 27188386)
- [NOG protein co-treated with Valproic Acid co-treated with dorsomorphin co-treated with 4-(5-benzo(1,3)dioxol-5-yl-4-pyridin-2-yl-1H-imidazol-2-yl)benzamide] results in decreased expression of LINC02210 mRNA (PMID 27188386)
- [NOG protein co-treated with mercuric bromide co-treated with dorsomorphin co-treated with 4-(5-benzo(1,3)dioxol-5-yl-4-pyridin-2-yl-1H-imidazol-2-yl)benzamide] results in increased expression of LINC-PINT mRNA (PMID 27188386)
- [NOG protein co-treated with p-Chloromercuribenzoic Acid co-treated with dorsomorphin co-treated with 4-(5-benzo(1,3)dioxol-5-yl-4-pyridin-2-yl-1H-imidazol-2-yl)benzamide] results in increased expression of LINC-PINT mRNA (PMID 27188386)
- [NOG protein co-treated with Phenylmercuric Acetate co-treated with dorsomorphin co-treated with 4-(5-benzo(1,3)dioxol-5-yl-4-pyridin-2-yl-1H-imidazol-2-yl)benzamide] results in increased expression of LINC-PINT mRNA (PMID 27188386)
- [NOG protein co-treated with Phenylmercuric Acetate co-treated with dorsomorphin co-treated with 4-(5-benzo(1,3)dioxol-5-yl-4-pyridin-2-yl-1H-imidazol-2-yl)benzamide] results in decreased expression of LINGO1 mRNA (PMID 27188386)
- [NOG protein co-treated with Panobinostat co-treated with dorsomorphin co-treated with 4-(5-benzo(1,3)dioxol-5-yl-4-pyridin-2-yl-1H-imidazol-2-yl)benzamide] results in increased expression of LINGO2 mRNA (PMID 27188386)
- [NOG protein co-treated with Valproic Acid co-treated with dorsomorphin co-treated with 4-(5-benzo(1,3)dioxol-5-yl-4-pyridin-2-yl-1H-imidazol-2-yl)benzamide] results in increased expression of LINGO2 mRNA (PMID 27188386)
- [NOG protein co-treated with Vorinostat co-treated with dorsomorphin co-treated with 4-(5-benzo(1,3)dioxol-5-yl-4-pyridin-2-yl-1H-imidazol-2-yl)benzamide] results in increased expression of LINGO2 mRNA (PMID 27188386)
- [NOG protein co-treated with Valproic Acid co-treated with dorsomorphin co-treated with 4-(5-benzo(1,3)dioxol-5-yl-4-pyridin-2-yl-1H-imidazol-2-yl)benzamide] results in increased expression of LIPA mRNA (PMID 27188386)
- [NOG protein co-treated with belinostat co-treated with dorsomorphin co-treated with 4-(5-benzo(1,3)dioxol-5-yl-4-pyridin-2-yl-1H-imidazol-2-yl)benzamide] results in decreased expression of LIPG mRNA (PMID 27188386)
- [NOG protein co-treated with Phenylmercuric Acetate co-treated with dorsomorphin co-treated with 4-(5-benzo(1,3)dioxol-5-yl-4-pyridin-2-yl-1H-imidazol-2-yl)benzamide] results in increased expression of LIPH mRNA (PMID 27188386)
- [NOG protein co-treated with entinostat co-treated with dorsomorphin co-treated with 4-(5-benzo(1,3)dioxol-5-yl-4-pyridin-2-yl-1H-imidazol-2-yl)benzamide] results in increased expression of LITAF mRNA (PMID 27188386)
- [NOG protein co-treated with methylmercuric chloride co-treated with dorsomorphin co-treated with 4-(5-benzo(1,3)dioxol-5-yl-4-pyridin-2-yl-1H-imidazol-2-yl)benzamide] results in increased expression of LITAF mRNA (PMID 27188386)
- [NOG protein co-treated with trichostatin A co-treated with dorsomorphin co-treated with 4-(5-benzo(1,3)dioxol-5-yl-4-pyridin-2-yl-1H-imidazol-2-yl)benzamide] results in increased expression of LITAF mRNA (PMID 27188386)
- [NOG protein co-treated with Valproic Acid co-treated with dorsomorphin co-treated with 4-(5-benzo(1,3)dioxol-5-yl-4-pyridin-2-yl-1H-imidazol-2-yl)benzamide] results in increased expression of LITAF mRNA (PMID 27188386)
- [NOG protein co-treated with entinostat co-treated with dorsomorphin co-treated with 4-(5-benzo(1,3)dioxol-5-yl-4-pyridin-2-yl-1H-imidazol-2-yl)benzamide] results in decreased expression of LIX1 mRNA (PMID 27188386)
- [NOG protein co-treated with mercuric bromide co-treated with dorsomorphin co-treated with 4-(5-benzo(1,3)dioxol-5-yl-4-pyridin-2-yl-1H-imidazol-2-yl)benzamide] results in decreased expression of LIX1 mRNA (PMID 27188386)
- [NOG protein co-treated with Panobinostat co-treated with dorsomorphin co-treated with 4-(5-benzo(1,3)dioxol-5-yl-4-pyridin-2-yl-1H-imidazol-2-yl)benzamide] results in decreased expression of LIX1 mRNA (PMID 27188386)
- [NOG protein co-treated with p-Chloromercuribenzoic Acid co-treated with dorsomorphin co-treated with 4-(5-benzo(1,3)dioxol-5-yl-4-pyridin-2-yl-1H-imidazol-2-yl)benzamide] results in decreased expression of LIX1 mRNA (PMID 27188386)
- [NOG protein co-treated with trichostatin A co-treated with dorsomorphin co-treated with 4-(5-benzo(1,3)dioxol-5-yl-4-pyridin-2-yl-1H-imidazol-2-yl)benzamide] results in decreased expression of LIX1 mRNA (PMID 27188386)
- [NOG protein co-treated with Valproic Acid co-treated with dorsomorphin co-treated with 4-(5-benzo(1,3)dioxol-5-yl-4-pyridin-2-yl-1H-imidazol-2-yl)benzamide] results in decreased expression of LIX1 mRNA (PMID 27188386)
- [NOG protein co-treated with trichostatin A co-treated with dorsomorphin co-treated with 4-(5-benzo(1,3)dioxol-5-yl-4-pyridin-2-yl-1H-imidazol-2-yl)benzamide] results in decreased expression of LLGL1 mRNA (PMID 27188386)
- [NOG protein co-treated with trichostatin A co-treated with dorsomorphin co-treated with 4-(5-benzo(1,3)dioxol-5-yl-4-pyridin-2-yl-1H-imidazol-2-yl)benzamide] results in decreased expression of LLGL2 mRNA (PMID 27188386)
- [NOG protein co-treated with Valproic Acid co-treated with dorsomorphin co-treated with 4-(5-benzo(1,3)dioxol-5-yl-4-pyridin-2-yl-1H-imidazol-2-yl)benzamide] results in decreased expression of LLGL2 mRNA (PMID 27188386)
- [NOG protein co-treated with Vorinostat co-treated with dorsomorphin co-treated with 4-(5-benzo(1,3)dioxol-5-yl-4-pyridin-2-yl-1H-imidazol-2-yl)benzamide] results in decreased expression of LLGL2 mRNA (PMID 27188386)
- [NOG protein co-treated with entinostat co-treated with dorsomorphin co-treated with 4-(5-benzo(1,3)dioxol-5-yl-4-pyridin-2-yl-1H-imidazol-2-yl)benzamide] results in decreased expression of LMAN1 mRNA (PMID 27188386)
- [NOG protein co-treated with mercuric bromide co-treated with dorsomorphin co-treated with 4-(5-benzo(1,3)dioxol-5-yl-4-pyridin-2-yl-1H-imidazol-2-yl)benzamide] results in decreased expression of LMAN1 mRNA (PMID 27188386)
- [NOG protein co-treated with Panobinostat co-treated with dorsomorphin co-treated with 4-(5-benzo(1,3)dioxol-5-yl-4-pyridin-2-yl-1H-imidazol-2-yl)benzamide] results in decreased expression of LMAN1 mRNA (PMID 27188386)
- [NOG protein co-treated with Phenylmercuric Acetate co-treated with dorsomorphin co-treated with 4-(5-benzo(1,3)dioxol-5-yl-4-pyridin-2-yl-1H-imidazol-2-yl)benzamide] results in decreased expression of LMAN1 mRNA (PMID 27188386)
- [NOG protein co-treated with trichostatin A co-treated with dorsomorphin co-treated with 4-(5-benzo(1,3)dioxol-5-yl-4-pyridin-2-yl-1H-imidazol-2-yl)benzamide] results in decreased expression of LMAN1 mRNA (PMID 27188386)
- [NOG protein co-treated with Valproic Acid co-treated with dorsomorphin co-treated with 4-(5-benzo(1,3)dioxol-5-yl-4-pyridin-2-yl-1H-imidazol-2-yl)benzamide] results in decreased expression of LMAN1 mRNA (PMID 27188386)
- [NOG protein co-treated with Phenylmercuric Acetate co-treated with dorsomorphin co-treated with 4-(5-benzo(1,3)dioxol-5-yl-4-pyridin-2-yl-1H-imidazol-2-yl)benzamide] results in increased expression of LMBRD1 mRNA (PMID 27188386)
- [NOG protein co-treated with p-Chloromercuribenzoic Acid co-treated with dorsomorphin co-treated with 4-(5-benzo(1,3)dioxol-5-yl-4-pyridin-2-yl-1H-imidazol-2-yl)benzamide] results in decreased expression of LMF1 mRNA (PMID 27188386)
- [NOG protein co-treated with Vorinostat co-treated with dorsomorphin co-treated with 4-(5-benzo(1,3)dioxol-5-yl-4-pyridin-2-yl-1H-imidazol-2-yl)benzamide] results in increased expression of LMF1 mRNA (PMID 27188386)
- [NOG protein co-treated with p-Chloromercuribenzoic Acid co-treated with dorsomorphin co-treated with 4-(5-benzo(1,3)dioxol-5-yl-4-pyridin-2-yl-1H-imidazol-2-yl)benzamide] results in decreased expression of LMLN mRNA (PMID 27188386)
- [NOG protein co-treated with mercuric bromide co-treated with dorsomorphin co-treated with 4-(5-benzo(1,3)dioxol-5-yl-4-pyridin-2-yl-1H-imidazol-2-yl)benzamide] results in increased expression of LMNA mRNA (PMID 27188386)
- [NOG protein co-treated with Phenylmercuric Acetate co-treated with dorsomorphin co-treated with 4-(5-benzo(1,3)dioxol-5-yl-4-pyridin-2-yl-1H-imidazol-2-yl)benzamide] results in increased expression of LMNA mRNA (PMID 27188386)
- [NOG protein co-treated with mercuric bromide co-treated with dorsomorphin co-treated with 4-(5-benzo(1,3)dioxol-5-yl-4-pyridin-2-yl-1H-imidazol-2-yl)benzamide] results in decreased expression of LMO1 mRNA (PMID 27188386)
- [NOG protein co-treated with p-Chloromercuribenzoic Acid co-treated with dorsomorphin co-treated with 4-(5-benzo(1,3)dioxol-5-yl-4-pyridin-2-yl-1H-imidazol-2-yl)benzamide] results in decreased expression of LMO1 mRNA (PMID 27188386)
- [NOG protein co-treated with Phenylmercuric Acetate co-treated with dorsomorphin co-treated with 4-(5-benzo(1,3)dioxol-5-yl-4-pyridin-2-yl-1H-imidazol-2-yl)benzamide] results in decreased expression of LMO1 mRNA (PMID 27188386)
- [NOG protein co-treated with Valproic Acid co-treated with dorsomorphin co-treated with 4-(5-benzo(1,3)dioxol-5-yl-4-pyridin-2-yl-1H-imidazol-2-yl)benzamide] results in decreased expression of LMO1 mRNA (PMID 27188386)
- [NOG protein co-treated with belinostat co-treated with dorsomorphin co-treated with 4-(5-benzo(1,3)dioxol-5-yl-4-pyridin-2-yl-1H-imidazol-2-yl)benzamide] results in decreased expression of LMO2 mRNA (PMID 27188386)
- [NOG protein co-treated with Panobinostat co-treated with dorsomorphin co-treated with 4-(5-benzo(1,3)dioxol-5-yl-4-pyridin-2-yl-1H-imidazol-2-yl)benzamide] results in decreased expression of LMO2 mRNA (PMID 27188386)
- [NOG protein co-treated with Phenylmercuric Acetate co-treated with dorsomorphin co-treated with 4-(5-benzo(1,3)dioxol-5-yl-4-pyridin-2-yl-1H-imidazol-2-yl)benzamide] results in decreased expression of LMO2 mRNA (PMID 27188386)
- [NOG protein co-treated with belinostat co-treated with dorsomorphin co-treated with 4-(5-benzo(1,3)dioxol-5-yl-4-pyridin-2-yl-1H-imidazol-2-yl)benzamide] results in decreased expression of LMO3 mRNA (PMID 27188386)
- [NOG protein co-treated with entinostat co-treated with dorsomorphin co-treated with 4-(5-benzo(1,3)dioxol-5-yl-4-pyridin-2-yl-1H-imidazol-2-yl)benzamide] results in decreased expression of LMO3 mRNA (PMID 27188386)
- [NOG protein co-treated with mercuric bromide co-treated with dorsomorphin co-treated with 4-(5-benzo(1,3)dioxol-5-yl-4-pyridin-2-yl-1H-imidazol-2-yl)benzamide] results in decreased expression of LMO3 mRNA (PMID 27188386)
- [NOG protein co-treated with Panobinostat co-treated with dorsomorphin co-treated with 4-(5-benzo(1,3)dioxol-5-yl-4-pyridin-2-yl-1H-imidazol-2-yl)benzamide] results in decreased expression of LMO3 mRNA (PMID 27188386)
- [NOG protein co-treated with p-Chloromercuribenzoic Acid co-treated with dorsomorphin co-treated with 4-(5-benzo(1,3)dioxol-5-yl-4-pyridin-2-yl-1H-imidazol-2-yl)benzamide] results in decreased expression of LMO3 mRNA (PMID 27188386)
- [NOG protein co-treated with Phenylmercuric Acetate co-treated with dorsomorphin co-treated with 4-(5-benzo(1,3)dioxol-5-yl-4-pyridin-2-yl-1H-imidazol-2-yl)benzamide] results in decreased expression of LMO3 mRNA (PMID 27188386)
- [NOG protein co-treated with trichostatin A co-treated with dorsomorphin co-treated with 4-(5-benzo(1,3)dioxol-5-yl-4-pyridin-2-yl-1H-imidazol-2-yl)benzamide] results in decreased expression of LMO3 mRNA (PMID 27188386)
- [NOG protein co-treated with Valproic Acid co-treated with dorsomorphin co-treated with 4-(5-benzo(1,3)dioxol-5-yl-4-pyridin-2-yl-1H-imidazol-2-yl)benzamide] results in decreased expression of LMO3 mRNA (PMID 27188386)
- [NOG protein co-treated with entinostat co-treated with dorsomorphin co-treated with 4-(5-benzo(1,3)dioxol-5-yl-4-pyridin-2-yl-1H-imidazol-2-yl)benzamide] results in decreased expression of LMO4 mRNA (PMID 27188386)
- [NOG protein co-treated with Phenylmercuric Acetate co-treated with dorsomorphin co-treated with 4-(5-benzo(1,3)dioxol-5-yl-4-pyridin-2-yl-1H-imidazol-2-yl)benzamide] results in decreased expression of LMO4 mRNA (PMID 27188386)
- [NOG protein co-treated with trichostatin A co-treated with dorsomorphin co-treated with 4-(5-benzo(1,3)dioxol-5-yl-4-pyridin-2-yl-1H-imidazol-2-yl)benzamide] results in increased expression of LMO4 mRNA (PMID 27188386)
- [NOG protein co-treated with Valproic Acid co-treated with dorsomorphin co-treated with 4-(5-benzo(1,3)dioxol-5-yl-4-pyridin-2-yl-1H-imidazol-2-yl)benzamide] results in increased expression of LMO4 mRNA (PMID 27188386)
- [NOG protein co-treated with entinostat co-treated with dorsomorphin co-treated with 4-(5-benzo(1,3)dioxol-5-yl-4-pyridin-2-yl-1H-imidazol-2-yl)benzamide] results in increased expression of LMO7 mRNA (PMID 27188386)
- [NOG protein co-treated with mercuric bromide co-treated with dorsomorphin co-treated with 4-(5-benzo(1,3)dioxol-5-yl-4-pyridin-2-yl-1H-imidazol-2-yl)benzamide] results in increased expression of LMO7 mRNA (PMID 27188386)
- [NOG protein co-treated with Panobinostat co-treated with dorsomorphin co-treated with 4-(5-benzo(1,3)dioxol-5-yl-4-pyridin-2-yl-1H-imidazol-2-yl)benzamide] results in increased expression of LMO7 mRNA (PMID 27188386)
- [NOG protein co-treated with p-Chloromercuribenzoic Acid co-treated with dorsomorphin co-treated with 4-(5-benzo(1,3)dioxol-5-yl-4-pyridin-2-yl-1H-imidazol-2-yl)benzamide] results in increased expression of LMO7 mRNA (PMID 27188386)
- [NOG protein co-treated with Phenylmercuric Acetate co-treated with dorsomorphin co-treated with 4-(5-benzo(1,3)dioxol-5-yl-4-pyridin-2-yl-1H-imidazol-2-yl)benzamide] results in increased expression of LMO7 mRNA (PMID 27188386)
- [NOG protein co-treated with Valproic Acid co-treated with dorsomorphin co-treated with 4-(5-benzo(1,3)dioxol-5-yl-4-pyridin-2-yl-1H-imidazol-2-yl)benzamide] results in increased expression of LMO7 mRNA (PMID 27188386)
- [NOG protein co-treated with Valproic Acid co-treated with dorsomorphin co-treated with 4-(5-benzo(1,3)dioxol-5-yl-4-pyridin-2-yl-1H-imidazol-2-yl)benzamide] results in increased expression of LMOD2 mRNA (PMID 27188386)
- [NOG protein co-treated with Vorinostat co-treated with dorsomorphin co-treated with 4-(5-benzo(1,3)dioxol-5-yl-4-pyridin-2-yl-1H-imidazol-2-yl)benzamide] results in increased expression of LMX1A mRNA (PMID 27188386)
- [NOG protein co-treated with Phenylmercuric Acetate co-treated with dorsomorphin co-treated with 4-(5-benzo(1,3)dioxol-5-yl-4-pyridin-2-yl-1H-imidazol-2-yl)benzamide] results in increased expression of LNPEP mRNA (PMID 27188386)
- [NOG protein co-treated with Thimerosal co-treated with dorsomorphin co-treated with 4-(5-benzo(1,3)dioxol-5-yl-4-pyridin-2-yl-1H-imidazol-2-yl)benzamide] results in decreased expression of LNPEP mRNA (PMID 27188386)
- [NOG protein co-treated with trichostatin A co-treated with dorsomorphin co-treated with 4-(5-benzo(1,3)dioxol-5-yl-4-pyridin-2-yl-1H-imidazol-2-yl)benzamide] results in increased expression of LNPEP mRNA (PMID 27188386)
- [NOG protein co-treated with Valproic Acid co-treated with dorsomorphin co-treated with 4-(5-benzo(1,3)dioxol-5-yl-4-pyridin-2-yl-1H-imidazol-2-yl)benzamide] results in increased expression of LNPEP mRNA (PMID 27188386)
- [NOG protein co-treated with entinostat co-treated with dorsomorphin co-treated with 4-(5-benzo(1,3)dioxol-5-yl-4-pyridin-2-yl-1H-imidazol-2-yl)benzamide] results in decreased expression of LNPK mRNA (PMID 27188386)
- [NOG protein co-treated with entinostat co-treated with dorsomorphin co-treated with 4-(5-benzo(1,3)dioxol-5-yl-4-pyridin-2-yl-1H-imidazol-2-yl)benzamide] results in increased expression of LNX1 mRNA (PMID 27188386)
- [NOG protein co-treated with mercuric bromide co-treated with dorsomorphin co-treated with 4-(5-benzo(1,3)dioxol-5-yl-4-pyridin-2-yl-1H-imidazol-2-yl)benzamide] results in increased expression of LNX1 mRNA (PMID 27188386)
- [NOG protein co-treated with Panobinostat co-treated with dorsomorphin co-treated with 4-(5-benzo(1,3)dioxol-5-yl-4-pyridin-2-yl-1H-imidazol-2-yl)benzamide] results in increased expression of LNX1 mRNA (PMID 27188386)
- [NOG protein co-treated with p-Chloromercuribenzoic Acid co-treated with dorsomorphin co-treated with 4-(5-benzo(1,3)dioxol-5-yl-4-pyridin-2-yl-1H-imidazol-2-yl)benzamide] results in increased expression of LNX1 mRNA (PMID 27188386)
- [NOG protein co-treated with Phenylmercuric Acetate co-treated with dorsomorphin co-treated with 4-(5-benzo(1,3)dioxol-5-yl-4-pyridin-2-yl-1H-imidazol-2-yl)benzamide] results in increased expression of LNX1 mRNA (PMID 27188386)
- [NOG protein co-treated with trichostatin A co-treated with dorsomorphin co-treated with 4-(5-benzo(1,3)dioxol-5-yl-4-pyridin-2-yl-1H-imidazol-2-yl)benzamide] results in increased expression of LNX1 mRNA (PMID 27188386)
- [NOG protein co-treated with Valproic Acid co-treated with dorsomorphin co-treated with 4-(5-benzo(1,3)dioxol-5-yl-4-pyridin-2-yl-1H-imidazol-2-yl)benzamide] results in increased expression of LNX1 mRNA (PMID 27188386)
- [NOG protein co-treated with Phenylmercuric Acetate co-treated with dorsomorphin co-treated with 4-(5-benzo(1,3)dioxol-5-yl-4-pyridin-2-yl-1H-imidazol-2-yl)benzamide] results in increased expression of LONP2 mRNA (PMID 27188386)
- [NOG protein co-treated with p-Chloromercuribenzoic Acid co-treated with dorsomorphin co-treated with 4-(5-benzo(1,3)dioxol-5-yl-4-pyridin-2-yl-1H-imidazol-2-yl)benzamide] results in increased expression of LONRF3 mRNA (PMID 27188386)
- [NOG protein co-treated with Phenylmercuric Acetate co-treated with dorsomorphin co-treated with 4-(5-benzo(1,3)dioxol-5-yl-4-pyridin-2-yl-1H-imidazol-2-yl)benzamide] results in increased expression of LOX mRNA (PMID 27188386)
- [NOG protein co-treated with Phenylmercuric Acetate co-treated with dorsomorphin co-treated with 4-(5-benzo(1,3)dioxol-5-yl-4-pyridin-2-yl-1H-imidazol-2-yl)benzamide] results in decreased expression of LPAR1 mRNA (PMID 27188386)
- [NOG protein co-treated with trichostatin A co-treated with dorsomorphin co-treated with 4-(5-benzo(1,3)dioxol-5-yl-4-pyridin-2-yl-1H-imidazol-2-yl)benzamide] results in decreased expression of LPAR1 mRNA (PMID 27188386)
- [NOG protein co-treated with Valproic Acid co-treated with dorsomorphin co-treated with 4-(5-benzo(1,3)dioxol-5-yl-4-pyridin-2-yl-1H-imidazol-2-yl)benzamide] results in decreased expression of LPAR1 mRNA (PMID 27188386)
- [NOG protein co-treated with Valproic Acid co-treated with dorsomorphin co-treated with 4-(5-benzo(1,3)dioxol-5-yl-4-pyridin-2-yl-1H-imidazol-2-yl)benzamide] results in decreased expression of LPAR2 mRNA (PMID 27188386)
- [NOG protein co-treated with entinostat co-treated with dorsomorphin co-treated with 4-(5-benzo(1,3)dioxol-5-yl-4-pyridin-2-yl-1H-imidazol-2-yl)benzamide] results in increased expression of LPAR3 mRNA (PMID 27188386)
- [NOG protein co-treated with mercuric bromide co-treated with dorsomorphin co-treated with 4-(5-benzo(1,3)dioxol-5-yl-4-pyridin-2-yl-1H-imidazol-2-yl)benzamide] results in decreased expression of LPAR3 mRNA (PMID 27188386)
- [NOG protein co-treated with Phenylmercuric Acetate co-treated with dorsomorphin co-treated with 4-(5-benzo(1,3)dioxol-5-yl-4-pyridin-2-yl-1H-imidazol-2-yl)benzamide] results in decreased expression of LPAR3 mRNA (PMID 27188386)
- [NOG protein co-treated with trichostatin A co-treated with dorsomorphin co-treated with 4-(5-benzo(1,3)dioxol-5-yl-4-pyridin-2-yl-1H-imidazol-2-yl)benzamide] results in increased expression of LPAR3 mRNA (PMID 27188386)
